Regulatory role of S1P signaling in the progression of prediabetes
Sphingosine-1-phosphate in the regulation of diabetes mellitus: a scientometric study to an in‐depth review. Jieying Li, et al. Front Endocrinol (Lausanne). 2024;15(NA). PMC11703751, F4

Regulatory role of S1P signaling in the progression of prediabetes. S1P interacts with its receptors on various cell types, influencing metabolic and inflammatory pathways. This interaction enhances PI3K/Akt-mediated GLUT4 translocation and boosts Ca2+ levels in β cells, thereby promoting insulin secretion. It also modulates inflammatory responses in macrophages and lymphocytes. These interactions help maintain glucose homeostasis and regulate inflammation, which are crucial in the development of prediabetes. SphK, sphingosine kinase; S1P, sphingosine-1-phosphate; PI3K, phosphoinositide 3-kinase; Akt, protein kinase B; GLUT4, glucose transporter type 4; TNF-α, tumor necrosis factor alpha; IL-6, interleukin 6; IL-10, interleukin 10

Automatic matches of the figure's words to Homo sapiens gene names (unchecked): RBM14, KANK2, CACYBP, TP53INP1, TSACC, RBM14-RBM4, SPHK1, SPHK2, MBTPS1, PIK3CA, PIK3CB, PIK3CD, PIK3CG, PIK3R3, PIK3R4, PIK3R5, PIK3R6, PIK3R1, PIK3R2, AKT1, AKT2, AKT3, TNF, IL6, IL10, SLC2A4
